Protoheme biosynthesis in Oryza sativa subsp. japonica (Rice)

Class: Porphyrin-containing compound metabolism

Sub-pathway: protoheme from protoporphyrin-IX
Step 1 of 1: Ferrochelatase-2, chloroplastic, gene Os05g0361200, UniProt Q0DIV0, EC 4.98.1.1
  heme b + 2 H(+) = protoporphyrin IX + Fe(2+) [RHEA:22584]
  Location: Plastid, chloroplast
Step 1 of 1: Ferrochelatase-1, chloroplastic, gene Os09g0297000, UniProt Q69TB1, EC 4.98.1.1
  heme b + 2 H(+) = protoporphyrin IX + Fe(2+) [RHEA:22584]
  Location: Plastid, chloroplast
  Function: Catalyzes the ferrous insertion into protoporphyrin IX.
